Pathway figure: Main metabolic and redox circuits regulated by the inhibition of the H+-ATP synthase by inhibitory factor 1 (IF1)
Paper: The Role of Mitochondrial H+-ATP Synthase in Cancer. Pau B. Esparza-Moltó, et al. Front Oncol. 2018;8:53. PMC5845864, F2
Automatic matches of the figure's words to Homo sapiens gene names (unchecked): NFKB1, PRKAB2, PRKAG1, PRKAA1, PRKAA2, PRKAB1, PRKAG3, PRKAG2, NFKB2, REL, RELA, RELB

Caption: Main metabolic and redox circuits regulated by the inhibition of the H+-ATP synthase by inhibitory factor 1 (IF1). Dephosphorylated IF1 (green rod) inhibits the H+-ATP synthase (structure) when bound to the enzyme, while IF1 phosphorylation (yellow) prevents its binding and hence its inhibitory activity (). The inhibition of a relevant pool of molecules of H+-ATP synthase by IF1 reduces cellular ATP availability, promoting metabolic reprogramming to an enhanced glycolysis and the activation of AMPK (–). Moreover, IF1 inhibition of the H+-ATP synthase triggers mitochondrial hyperpolarization because prevents H+ backflow through the enzyme enhancing the production of mitochondrial ROS (mtROS) that activate the canonical NFκB pathway (, , ). Activation of NFκB triggers the induction of different tissue-specific mitohormetic programs in the nucleus of the cell. In colon cancer cells overexpressing IF1, these programs favor proliferation, invasion, and resistance to cell death (). In transgenic mice overexpressing IF1 in neurons or liver, promote the activation of survival pathways and antioxidant defenses (, ). In transgenic mice overexpressing IF1 in the intestine, the activated programs modulate the immune response of the tissue, favoring the development of an anti-inflammatory phenotype (). Abbreviations: p-IF1, phosphorylated IF1; AMPK, AMP-activated protein kinase; NFκB, nuclear factor kappa B. The structure of the H+-ATP synthase was obtained from PDB.
